ORP5 and ORP8 transport PtdSer to the plasma membrane in exchange for PI4P
RAS Function in Cancer Cells: Translating Membrane Biology and Biochemistry into New Therapeutics. Walaa E. Kattan, et al. Biochem J. ;477(15):2893-2919. PMC7891675, F4

(A) ORP5 and ORP8 are lipid exchangers that transport PtdSer from the ER to the PM where they then bind to and transport PI4P to the ER. PI4P is immediately hydrolyzed to phosphoinositide (PI) by ER-resident SAC1P creating a PI4P concentration gradient that drives the counter transport process. PM PtdSer molecules are critical structural elements of KRAS nanoclusters that act as signaling platforms to activate many pathways, most importantly the RAF-MEK-ERK and PI3K-AKT-mTORC1 pathway which promote cell proliferation and survival. On the PM, PIP5K phosphorylates PI4P to PI(4,5)P2 which can subsequently be phosphorylated to PI(3,4,5)P3 by PI3K leading to the activation of the AKT pathway. ORP5/8: Oxysterol Related Binding Protein 5 and 8; SAC1P: SAC1 Like Phosphatidylinositide Phosphatase; PM, plasma membrane; ER, endoplasmic reticulum; PtdSer, phosphatidylserine; PI4P, phosphatidylinositol 4-phosphate; PI(4,5)P2, phosphatidylinositol-4,5-bisphosphate; PI(3,4,5)P3, phosphatidylinositol-3,4,5-trisphosphate; PI4KIIIA, Phosphatidylinositol 4-kinase III alpha; PIP5K1B, phosphatidylinositol-4-phosphate 5-kinase type 1 Beta; RAF, Rapidly Accelerated Fibrosarcoma; MEK, mitogen-activated protein kinase kinase; ERK, extracellular-signal-regulated kinase; PI3K, phosphoinositide 3-kinase; AKT, also known as protein kinase B (PKB); mTORC1, mammalian target of rapamycin complex 1.

Possible Mus musculus genes, matched automatically to the figure's text: Grb2, Kras, am
